propionyl-CoA carboxylase (EC 6.4.1.3): catalytic mechanism

Propionyl-CoA carboxylase (PCC) from Streptomyces coelicolor catalyses the carboxylation of proprionyl-CoA (and, less efficiently, butyryl-CoA) to provide methylmalonyl-CoA (or ethylmalonyl-CoA). This carboxylation reaction provides key extender units for the biosynthesis of fatty acids and polyketide natural products. PCC has three units, pccA, pccB and pccE. The alpha subunit (pccA) contains the BCCP (biotin carboxyl carrier protein) and BC (biotin carboxylase) domains. The beta subunit (pccB) contains the carboxyltransferase (CT) function, which transfers the carboxyl group from biotin to propionyl-CoA [PMID:15518551]. BC catalyses carboxylation of the biotin attached to the biotin carboxyl carrier protein (BCCP) in the first half reaction which requires ATP Mg(II) and bicarbonate [PMID:2673009]. CT catalyses the second half reaction, the carboxyl transfer from biotin to propanoyl-CoA [PMID:2673009, PMID:15518551]. pccE may act to associate pccA and pccB. The pccB unit shows sequence and structure homology with other carboxyltransferases from other organisms. They are all dimers or hexamers, with the monomers comprising two domains; two active sites run between each pair of adjacent monomers, with catalytic residues being contributed from the C-terminal domain from one monomer and the N-terminal domain from the next monomer.
Reference protein: Q9X4K7
Reaction: ATP(4-) (CHEBI:30616) + hydrogencarbonate (CHEBI:17544) + propionyl-CoA(4-) (CHEBI:57392) => ADP(3-) (CHEBI:456216) + (S)-methylmalonyl-CoA(5-) (CHEBI:57327) + hydron (CHEBI:15378) + hydrogenphosphate (CHEBI:43474)

Catalytic residues:
- Gly183 (Gly183 in PDB 1xny chain A, CATH 3.90.226.10), main-N: electrostatic stabiliser, hydrogen bond donor
- Gly182 (Gly182 in PDB 1xny chain A, CATH 3.90.226.10), main-N: electrostatic stabiliser, hydrogen bond donor
- Gly419 (Gly419 in PDB 1xny chain B, CATH 3.90.226.10), main-N: electrostatic stabiliser, hydrogen bond donor
- Ala420 (Ala420 in PDB 1xny chain B, CATH 3.90.226.10), main-N: electrostatic stabiliser, hydrogen bond donor

Mechanism proposal 1 (rating 3 of 3): The substrate proprionyl-CoA, and cofactor carboxylbiotin (covalently attached to pccA), both have carbonyl groups which hydrogen bond to backbone amides: Gly 182 and Gly 183 for the substrate, Gly 419' and Ala 420' for the carboxylbiotin. (The primed numbers indicate residues on a different monomer to the unprimed residues.) These amides serve as oxyanion holes whenever the need arises. Carboxylbiotin has a pi orbital spanning the CO2-N1-CO-N atoms. Binding to the enzyme bends this orbital (no specific residues indicated) and induces release of CO2. This moves the negative charge of the carboxylate group to the -CO- carbonyl group (to give a ureido enolate), which is stabilised by its oxyanion hole. The ureido enolate collapses, deprotonating propionyl-CoA to give the enolate and regenerating biotin. The substrate enolate is stabilised by its oxyanion hole. The enolate attacks CO2 through the alpha-carbon, reforming the C=O double bond and attaching a carboxyl group to the substrate to give methylmalonate-CoA.
Step 1. Reaction occurs in the alpha-subunit. The bicarbonate is deprotonated by an unidentified base (shown as water here). The activate bicarbonate then acts as a nucleophile and attacks the gamma-phosphate in a substitution reaction, liberating ADP. Mg(II) stabilises/activates the ATP
Step 2. Reaction occurs in the alpha-subunit. The phosphorylated bicarbonate undergoes a decarboxylation reaction (E1cb) to liberate carbon dioxide and phosphate.
Step 3. Reaction occurs in the alpha-subunit. The phosphate deprotonates one of the N-H groups of biotin with concomitant tautomerisation to produce an oxyanion.
Step 4. Reaction occurs in the alpha-subunit. The oxyanion re-forms the carbonyl group, causing the C=N bond of the activated biotin to add to the carbon dioxide in a nucleophilic manner.
Step 5. Reaction occurs in the beta-subunit. Once the carboxylated biotin has relocated to the beta-subunit, the biotin undergoes a decarboxylation reaction (E1cb) to liberate carbon dioxide and the activated biotin molecule. the main chain amides of Gly419B and Ala420B stabilise the oxyanion of the activated biotin.
Step 6. Reaction occurs in the beta-subunit. The oxyanion re-forms the carbonyl group, causing the C=N bond of the activated biotin to deprotonate the propanoyl-CoA with concomitant tautomerisation. The main chain amides of Gly182 and Gly183 stabilise the activated propanoyl-CoA, the main chain amides of Gly419B and Ala420B stabilise the oxyanion of the activated biotin.
Step 7. Reaction occurs in the beta-subunit. The oxyanion re-forms the carbonyl group causing the C=C bond of the activated propanoyl-CoA to add to the carbon dioxide molecule in an electrophilic manner.
Chemical components: bimolecular nucleophilic addition, intermediate terminated, native state of cofactor regenerated, overall product formed, bimolecular nucleophilic substitution, bimolecular electrophilic addition, unimolecular elimination by the conjugate base, assisted tautomerisation (not keto-enol), intermediate collapse, native state of enzyme is not regenerated, assisted keto-enol tautomerisation, cofactor used, decarboxylation, overall reactant used, intermediate formation, proton transfer
References: The Mechanism of Biotin-Dependent Enzymes (PMID:2673009); Crystal Structure of theβ-Subunit of Acyl-CoA Carboxylase: Structure-Based Engineering of Substrate Specificity†,‡ (PMID:15518551)
